MNXR204254: reaction in the MetaNetX namespace

Reaction: PMF (MNXM01) [side 1] + Arginyl-Phenylalanine-Arginine (MNXM1560565) [side 1] = PMF (MNXM01) [side 2] + Arginyl-Phenylalanine-Arginine (MNXM1560565) [side 2]
Mass and charge balanced. Transport between compartments.
Compounds:
- PMF (MNXM01; mnx:PMF), H, charge 1, SMILES [H+]
- Arginyl-Phenylalanine-Arginine (MNXM1560565; vmhM:argphearg), C21H37N9O4, charge 2, SMILES [H]/N=C(\N)NCCCC(N=C(O)C(CC1=CC=CC=C1)N=C(O)C([NH3+])CCCNC(N)=[NH2+])C(=O)O

The same reaction in each source database:
- VMH ARGPHEARGt: h [extracellular] + Arginyl-Phenylalanine-Arginine [extracellular] => h [cytosol] + Arginyl-Phenylalanine-Arginine [cytosol]
